Enzymes and amino acids related to amino acid metabolism, EMP (green arrows), HMP (orange arrows) and TCA cycle (purple arrows) in P
Membrane Damage and Metabolic Disruption as the Mechanisms of Linalool against Pseudomonas fragi: An Amino Acid Metabolomics Study. Jiaxin Cai, et al. Foods. 2024 Aug;13(16). PMC11353791, F7

Pathway analysis of enzymes and amino acids related to amino acid metabolism, EMP (green arrows), HMP (orange arrows) and TCA cycle (purple arrows) in P. fragi with linalool treatment; red color represents upregulation of amino acids and blue color represents downregulation of amino acids
